Transcriptional regulation of the OS MAPK pathway by the circadian clock in Neurospora
Diverse Roles for MAPK Signaling in Circadian Clocks. Charles S. Goldsmith, et al. Adv Genet. ;84:1-39. PMC4437509, F8

Transcriptional regulation of the OS MAPK pathway by the circadian clock in Neurospora. The genes hpt-1 and os-4 are rhythmically expressed genes, and they have opposing effects on the activation state of the OS pathway, measured by p-OS-2. The WCC, the positive oscillator component, directly regulates the expression of os-4, but the expression of hpt-1 is mediated through an indirect mechanism. It is hypothesized that the clock coordinates the antiphasic expression of these two genes to generate rhythms in p-OS-2. During the day, the WCC directly upregulates the expression of os-4, while hpt-1 is at a trough in its rhythmic expression, leading to an increase in p-OS-2. Conversely, during the night, os-4 is at a trough in its rhythmic expression, while hpt-1 is at its peak, leading to lower levels of p-OS-2.

Automatic matches of the figure's words to Homo sapiens gene names (unchecked): MAPK10, MAPK13, MAPK9, MAPK12, CTDSP2, MAPK11, MAPK8, MAPK3, MAPK1, MAPK14, SMYD5
